Pathway: GDP-alpha-D-mannose biosynthesis
Organism: Cryptococcus deneoformans (strain B-3501A) (Cryptococcus neoformans var. neoformans serotype D)

Class: Nucleotide-sugar biosynthesis

Sub-pathway: GDP-alpha-D-mannose from alpha-D-mannose 1-phosphate (GTP route)
Step 1 of 1: Mannose-1-phosphate guanyltransferase, gene MPG1 (CNBC4190), UniProt P0CO21, EC 2.7.7.13
  alpha-D-mannose 1-phosphate + GTP + H(+) = GDP-alpha-D-mannose + diphosphate [RHEA:15229]
  Location: Cytoplasm
